One subsystem of iY75_1357, a genome-scale metabolic model of Escherichia coli str. K-12 substr. W3110: 8 reactions and 10 genes.

reaction | equation | compartment | EC | gene rule | PMID
Isocitrate lyase | Isocitrate -> Glyoxylate + Succinate | cytosol | 4.1.3.1 | Y7U_RS20860 | -
Malate synthase | Acetyl-CoA + Glyoxylate + H2O -> CoA + H+ + L-Malate | cytosol | 2.3.3.9 | Y7U_RS20855 or Y7U_RS15440 | -
Malic enzyme (NAD) | L-Malate + NAD+ -> CO2 + NADH + Pyruvate | cytosol | 1.1.1.38, 1.1.1.39 | Y7U_RS07770 | -
Malic enzyme (NADP) | L-Malate + NADP+ -> CO2 + NADPH + Pyruvate | cytosol | 1.1.1.40 | Y7U_RS12835 | -
Inorganic diphosphatase | H2O + Diphosphate -> H+ + 2 Phosphate | cytosol | 3.6.1.1 | surE or Y7U_RS21985 or Y7U_RS13045 | -
Inorganic triphosphatase | H2O + Inorganic triphosphate -> H+ + Phosphate + Diphosphate | cytosol | 3.6.1.25 | Y7U_RS13045 or surE | -
Phosphoenolpyruvate carboxylase | CO2 + H2O + Phosphoenolpyruvate -> H+ + Oxaloacetate + Phosphate | cytosol | 4.1.1.31 | Y7U_RS17255 | -
Phosphoenolpyruvate carboxykinase | ATP + Oxaloacetate -> ADP + CO2 + Phosphoenolpyruvate | cytosol | 4.1.1.49 | Y7U_RS20180 | -

Genes: Y7U_RS20860, Y7U_RS20855, Y7U_RS15440, Y7U_RS17255, surE, Y7U_RS21985, Y7U_RS13045, Y7U_RS20180, Y7U_RS07770, Y7U_RS12835

Subsystem: Anaplerotic Reactions